Pathway figure: Rationale for choosing Arl13b, SMO, and melanin-concentrating hormone receptor 1 (MCHR1) as cilia-targeting moieties
Paper: Microscopy-Based Automated Live Cell Screening for Small Molecules That Affect Ciliation. Peishan Zhang, et al. Front Genet. 2019;10:75. PMC6379280, F2
Text mining of the figure suggests these Homo sapiens genes: MCHR1, SMO, ARL13B, SHH, PTCH1

Caption: Rationale for choosing Arl13b, SMO, and melanin-concentrating hormone receptor 1 (MCHR1) as cilia-targeting moieties. Mechanism of MCHR1 action (A) and a schematic (B) for tdTomato-MCHR1-N-10 plasmid. MCHR1 is a protein which belongs to a class A of G-protein-coupled receptors (GPCRs) and localizes in neuronal cilia in the hypothalamus (). The translocation of MCHR1 to the ciliary membrane by the BBSome complex () allows it to play an important role in controlling energy homeostasis potentially through modulating cAMP signaling (). Mechanism of SMO action (C) and a schematic (D) for pEGFP-mSmo plasmid. Hedgehog (HH) pathway is uniquely associated with the primary cilium. Two key receptors for this pathway – Smoothened (SMO) and Patched (PTCH1) – localize within the ciliary membrane depending on the pathway’s activation stage. In the absence of HH ligands, PTCH1 accumulates at the ciliary membrane preventing translocation of Smo to the cilia. When the ligand binds PTCH1, it leaves the cilia allowing SMO to translocate and activate the pathway. Mechanism of Arl13b action (E) and a schematic (F) for L13-Arl13bGFP plasmid. Arl13b is a small guanosine triphosphate (GTPase) which localizes exclusively to the primary cilium, where it controls ciliogenesis through stabilizing the coordination between IFT-A and IFT-B complexes (). Additionally, Arl13b regulates translocation of SMO receptor to the cilia ().
